Nicotine (part 1 of 6)
Homo sapiens, Comparative Toxicogenomics Database, MeSH D009538

Nicotine results in increased expression of mRNA:
- AMD1, ARGLU1, ATRX, C7, CALR, CAPZA2, CASP3, CBX3, CD46, CDK13, CDK6, CENPE, CHD2, CKS2, CLCC1, CLCN3, CNTN1, DCAF16, DDX17, DYNC1LI2, EIF2AK2, FAT1, FOSB, GCH1, GLIPR1, GNG10, GOLGA4, HP1BP3, IDI1, KDM7A, LAMB1, LIG4, LRRFIP1, MALAT1, MED28, MTIF2, NDUFA5, NIN, OGT, ORC2, PANK3, PHF21A, PHF3, PIGF, PIK3CA, PKN2, PON2, PPP2R3A, PRPF38B, PRRC2C, PTBP2, RAD50, RBBP6, RBM25, RLF, SCAF11, SEC61G, SERINC3, SF3B6, SLC35A1, SLC39A6, SNAPC3, SOS1, SPAG9, ST20, STC2, STXBP3, TAOK1, TFRC, THOC1, TMEM41B, TOPBP1, TPR, TRA2A, TRIB2, TRIP11, TUT4, TXNDC9, U2SURP, UFM1, XIST, YES1, ZCCHC9, ZEB1, ZMYND8, ZNF146, ZNF37BP, ZNF468, ZNF605, ZNF737 (PMID 16949557)
- ABTB3, ADAM19, ADGRG1, ADTRP, ANGPT4, ARC, C3AR1, CAMP, CASP14, CCDC159, CCDC167, CCN5, CGA, CGREF1, CLMP, CRCT1, CTSH, CYP4F3, DDIT4, DHRS3, EFNA2, EMP1, ENTPD3, EVPLL, FAH, SACK1F, FAT2, FLRT2, FTH1P20, GM2A, GPNMB, GPR50, GRAMD1B, GSDMA, HDDC2, HEY1, HOXB9, HPCAL4, IFI27, IFI44, IFI44L, IGFBP2, IGSF3, KIF21B, KLK5, KRT15, KRT6B, KRT80, KRT85, LCE1B, LGALS1, MED24, MLPH, MME, MT1E, NIBAN1, NTSR1, OAS1, PAX8, PHGDH, PROM2, PROX1, PTAFR, RAC2, RAET1E, S100A14, S100A2, SCD, SH2D2A, SH3KBP1, SLC37A2, SLC67A1-AS, SLC7A5, SLCO2A1, SPRR2D, SPTLC3, SRPX2, STAC, STEAP1, SYNPO, TINAGL1, TREM1, TRNP1, UBE2C, UNC5B, UPP1, VCAN, WNT7B (PMID 23825647)
- LMTK1, CBL, CCL5, CCR5, CD59, EPO, EZR, FASLG, GDF1, NOS2, PLD2, POU2F1, PRKAR2B, RGS1, RPS25, SMAD9, SNCA, STK25, TSHR, UGP2 (PMID 18247414)
- BMI1, NANOG, POU5F1, SNAI1, SNAI2, TWIST1, VIM (PMID 23219715)
- ACE, NOS3, PLAT, SERPINE1, VCAM1, VWF (PMID 11166759)
- CCND1, CEBPB, F2, JUNB, STAT5B, STAT6 (PMID 18805435)
- CHRNA7, FOS, MMP1, MMP13, MMP2, MMP3 (PMID 17151781)
- ALOX5, MMP7, MMP9, PLAU, PLAUR (PMID 20061081)
- CASP1, IL18, IL1B, NLRP3, PYCARD (PMID 39098741)
- CCNG2, HMGCR, INSIG1, LDLR, MSMO1 (PMID 23416264)
- BCL2, NGF, NGFR, NTRK1 (PMID 30076938)
- CHRNB2, CXCR2, CXCR3, CXCR4 (PMID 20457658)
- CHRNA9, EGR1, HSD11B2 (PMID 29486207)
- DBH, PNMT, TH (PMID 17498763)
- HDAC1, HDAC2, HDAC7 (PMID 24709674)
- ADRB1, ADRB2 (PMID 17369603)
- CHRNA5, GATA2 (PMID 18450646)
- CYP1A1, CYP2A6 (PMID 22498344)
- FEZ1, TFPI2 (PMID 12588870)
- AHR (PMID 34171359)
- ATF3 (PMID 24927667)
- BIRC5 (PMID 16601104)
- CHRNA6 (PMID 30959089)
- CXCL8 (PMID 22119045)
- FAS (PMID 20383341)
- FOLR1 (PMID 19616087)
- HINT1 (PMID 20514075)
- HSP90AA1 (PMID 12115584)
- NFKB1 (PMID 16598845)
- PDGFB (PMID 16149045)
- PTGS2 (PMID 17003101)
- VEGFA (PMID 26536586)
- XIAP (PMID 21267677)

Nicotine results in decreased expression of mRNA:
- AMHR2, BAD, BCL2A1, BRCA1, BTF3, BTK, C5AR1, CARTPT, CCL16, CCR6, CD4, CKS1B, CREB1, CXCL2, CXCR2, DEDD, DFFB, DNASE2, EDNRA, EPHA3, EPHB3, FLT3, FN1, HLTF, IFI6, IFNAR1, IGHM, IL10, IL3RA, IL9, ITGAL, KLF11, LTB, MADD, MST1, NFKBIE, NFYB, NHERF2, NME3, OPRK1, PLD1, POU2AF1, PSMB6, PTAFR, PTX3, RARG, RPL7A, RUNX1T1, S100A10, ZFYVE9, FSCN1, SREBF1, STAT2, SUPT4H1, TFDP1, TNFRSF1A, TP53, UBE2I, UQCRFS1, VIM (PMID 18247414)
- APEH, CASP9, CKMT2, CLIC1, CRABP2, DDB1, DHPS, DTYMK, DVL2, GALE, GPX1, GUCA1A, HMGA1, MYBL2, MYL6, PNPLA4, PRKCSH, PRKN, PRSS1, SERPINH1, SIVA1, STIP1, TAGLN2, TUBA4A, TUBB, UBE2C, UNC119 (PMID 16949557)
- ARHGEF7, CNTN1, DHFR, EML4, FEZ1, KMT2C, LITAF, PTPRA, RAB6A, RBBP6, RFXAP, TFPI2, UBE3A, ZFR (PMID 12588870)
- CFAP43, DEFB129, LTF, NEAT1, NPAS3, OLFM4, SLC25A48, VRK2 (PMID 23825647)
- ABCA1, ABCG1, NR1H2, NR1H3, SCARB1 (PMID 30036686)
- CHRNA3, CHRNA5, CHRNA6, CHRNA7 (PMID 12628473)
- CYP19A1, HSD17B1, HSD3B1 (PMID 30959089)
- ACAN, COL2A1 (PMID 39098741)
- CYP11A1, STAR (PMID 21971485)
- CYP17A1, NR5A1 (PMID 24709674)
- ESR1, PGR (PMID 27552315)
- ITGA2B, ITGB3 (PMID 21385097)
- APP (PMID 16627626)
- CDH1 (PMID 20061081)
- CYP26A1 (PMID 21371177)
- MIR98 (PMID 33082140)
- SERPINF1 (PMID 26536586)
- SLBP (PMID 35929799)
- SLC19A1 (PMID 19616087)

Nicotine results in increased expression of protein:
- ALOX5, MMP2, MMP9, VEGFA (PMID 14569062)
- BCL2, CCNA2, CCND1, PCNA (PMID 18448488)
- BMI1, NANOG, POU5F1, SNAI1 (PMID 23219715)
- CASP3, CXCR4, NEFM, RBFOX3 (PMID 20457658)
- CDK1, CSNK2A1, H2BC5, H3C1 (PMID 35929799)
- MMP1, MMP13, MMP3, PLAT (PMID 17151781)
- BIRC2, PTGS2, TP53 (PMID 20727180)
- CCNE1, E2F1, TFDP1 (PMID 20061081)
- BAX, SQSTM1 (PMID 33010382)
- BIRC5, XIAP (PMID 16601104)
- CHRNA5, GATA2 (PMID 18450646)
- CTNNB1, GPT (PMID 25698245)
- CYP1A1, CYP1A2 (PMID 11849738)
- DNM1L, UBA2 (PMID 21554491)
- FAS, FASLG (PMID 20383341)
- FN1, VIM (PMID 18844224)
- FOS, JUN (PMID 17003101)
- NCF1, RELA (PMID 34171359)
- CCNB1 (PMID 20106947)
- CCS (PMID 16627626)
- CDKN1A (PMID 16011614)
- CHRNA4 (PMID 19139119)
- CHRNA7 (PMID 17459420)
- CYP2A6 (PMID 22498344)
- EGR1 (PMID 22198237)
- HIF1A (PMID 24793809)
- HSD11B2 (PMID 29486207)
- HSP90AA1 (PMID 12115584)
- MMP7 (PMID 25847246)
- MYC (PMID 30836163)
- NLRP3 (PMID 35131329)
- NOS2 (PMID 16927020)
- NTRK2 (PMID 16790237)
- PDGFRB (PMID 16149045)
- PLAUR (PMID 22261521)
- SPP1 (PMID 11425648)
- TH (PMID 17498763)

Nicotine results in decreased expression of protein:
- ABCA1, ABCG1, NR1H2, NR1H3, SCARB1 (PMID 30036686)
- IVL, RB1, TP53 (PMID 16011614)
- APP, SOD1 (PMID 16627626)
- BAX, CASP3 (PMID 20061081)
- BCL2, LAMP2 (PMID 33010382)
- CCND2, CDK4 (PMID 15231866)
- CDH1, TJP1 (PMID 18844224)
- CDKN1A, CDKN1B (PMID 18805435)
- CYP11A1, STAR (PMID 21971485)
- ITGA2B, ITGB3 (PMID 21385097)
- CYP19A1 (PMID 30959089)
- CYP26A1 (PMID 21371177)
- ITGB1 (PMID 11338295)
- NR5A1 (PMID 24709674)
- RPS27A (PMID 30272249)
- SERPINF1 (PMID 26536586)
- SLBP (PMID 35929799)

Nicotine results in increased splicing of mRNA alternative form:
- ACSL1, ATP5F1E, CDS1, GGCT, GM2A, GNAI2, GPATCH2, GPR50, HSD17B7, ID2, LDLRAD3, MYOF, NEAT1, NFE2L1, PARP4, PRPS1, RND3, RPS24, SH3D19, TENT4A, TMEM222, TRIM28, ZC3H7A (PMID 23825647)

Nicotine results in increased phosphorylation of protein:
- AKT1, MTOR (PMID 30836163)
- EGFR, SRC (PMID 14569062)
- FOS, NFKBIA (PMID 34171359)
- JUN, RELA (PMID 34890707)
- MAPK1, MAPK3 (PMID 17003101)
- BAX (PMID 17525161)
- BCL2 (PMID 12421819)
- CREB1 (PMID 25847246)
- ELK1 (PMID 29486207)
- MAPK8 (PMID 20727180)
- MCL1 (PMID 19903766)
- RB1 (PMID 16862215)
- RPS6KB1 (PMID 30259641)
- STAT3 (PMID 18448488)

Nicotine results in increased activity of protein:
- MAPK1, MAPK3, PRKCA (PMID 12421819)
- MYC, RAF1 (PMID 17459420)
- ALDH1A1 (PMID 23219715)
- CASP3 (PMID 12115584)
- CHRNA7 (PMID 10082212)
- CYP19A1 (PMID 32113805)
- NFKB1 (PMID 16598845)
- PRKCZ (PMID 17525161)
- PTGS2 (PMID 17003101)
- STAT3 (PMID 18448488)

Nicotine results in increased secretion of protein:
- IL18, IL1B (PMID 35131329)
- IL33, TNF (PMID 29673796)
- LHB, PRL (PMID 12893845)
- BDNF (PMID 16790237)
- CSF2 (PMID 9606035)
- FGF2 (PMID 16365874)
- PDGFB (PMID 16149045)
- VEGFA (PMID 22198237)

Nicotine results in increased expression of protein modified form:
- BCL2, MAPK1, MAPK3 (PMID 18676776)
- AKT1 (PMID 20727180)
- CASP3 (PMID 33010382)
- EEF2 (PMID 21554491)
- RB1 (PMID 20061081)

Nicotine results in decreased activity of protein:
- ALAD (PMID 8687997)
- CASP3 (PMID 11701223)
- CYP1A2 (PMID 15916432)
- CYP2A13 (PMID 27567546)
- MAPK3 (PMID 20106947)
- PON1 (PMID 24478552)

Nicotine results in increased expression of:
- BGLAP (PMID 19436947)
- CASP3 (PMID 20383341)
- CHRNA7 (PMID 10216184)
- FOS (PMID 11425648)
- HSPA5 (PMID 24201001)

Nicotine affects the expression of mRNA:
- PLAT, TIMP1, TIMP3, TIMP4 (PMID 18986645)

Nicotine results in decreased secretion of protein:
- CYCS (PMID 11701223)
- IL6 (PMID 29673796)
- VEGFA (PMID 23618901)

Nicotine affects the localization of protein:
- PRKCB (PMID 17003101)
- RELA (PMID 34171359)

Nicotine results in increased metabolism of protein:
- APP (PMID 29618714)

Nicotine results in decreased expression of:
- BGLAP (PMID 19436947)

Nicotine affects the activity of protein:
- CHRNA7 (PMID 29248576)

Nicotine results in increased activity of protein mutant form:
- CHRNA7 (PMID 39393466)

Nicotine results in decreased susceptibility to protein:
- IL2 (PMID 15231866)

Nicotine results in increased methylation of promoter:
- STAR (PMID 21971485)

Nicotine results in increased degradation of mRNA:
- TNF (PMID 21606497)

Nicotine results in increased activity of promoter:
- ZFP36 (PMID 21606497)

Interactions in context:
- GW 3965 inhibits the reaction [Nicotine results in decreased expression of ABCA1 mRNA] (PMID 30036686)
- GW 3965 inhibits the reaction [Nicotine results in decreased expression of ABCA1 protein] (PMID 30036686)
- Vecuronium Bromide inhibits the reaction [Nicotine results in decreased expression of ABCA1 mRNA] (PMID 30036686)
- Vecuronium Bromide inhibits the reaction [Nicotine results in decreased expression of ABCA1 protein] (PMID 30036686)
- GW 3965 inhibits the reaction [Nicotine results in decreased expression of ABCG1 mRNA] (PMID 30036686)
- GW 3965 inhibits the reaction [Nicotine results in decreased expression of ABCG1 protein] (PMID 30036686)
- Vecuronium Bromide inhibits the reaction [Nicotine results in decreased expression of ABCG1 mRNA] (PMID 30036686)
- Vecuronium Bromide inhibits the reaction [Nicotine results in decreased expression of ABCG1 protein] (PMID 30036686)
- NLRP3 protein affects the reaction [Nicotine results in decreased expression of ACAN mRNA] (PMID 39098741)
- [Atenolol binds to and results in decreased activity of ADRB1 protein] inhibits the reaction [Nicotine results in increased expression of PTGS2 protein] (PMID 17003101)
- [Atenolol binds to and results in decreased activity of ADRB1 protein] inhibits the reaction [Nicotine results in increased phosphorylation of MAPK1 protein] (PMID 17003101)
- [Atenolol binds to and results in decreased activity of ADRB1 protein] inhibits the reaction [Nicotine results in increased phosphorylation of MAPK3 protein] (PMID 17003101)
- [Atenolol binds to and results in decreased activity of ADRB1 protein] which results in decreased susceptibility to Nicotine (PMID 17003101, 17369603)
- [ICI 118551 binds to and results in decreased activity of ADRB2 protein] inhibits the reaction [Nicotine results in increased abundance of Dinoprostone] (PMID 17369603)
- [ICI 118551 binds to and results in decreased activity of ADRB2 protein] inhibits the reaction [Nicotine results in increased expression of PTGS2] (PMID 17369603)
- [ICI 118551 binds to and results in decreased activity of ADRB2 protein] inhibits the reaction [Nicotine results in increased expression of PTGS2 protein] (PMID 17003101)
- [ICI 118551 binds to and results in decreased activity of ADRB2 protein] inhibits the reaction [Nicotine results in increased phosphorylation of MAPK1 protein] (PMID 17003101)
- [ICI 118551 binds to and results in decreased activity of ADRB2 protein] inhibits the reaction [Nicotine results in increased phosphorylation of MAPK3 protein] (PMID 17003101)
- [ICI 118551 binds to and results in decreased activity of ADRB2 protein] which results in decreased susceptibility to Nicotine (PMID 17003101, 17369603)
- 2-(4-morpholinyl)-8-phenyl-4H-1-benzopyran-4-one inhibits the reaction [Nicotine results in increased phosphorylation of AKT1 protein] (PMID 35929799)
- 2-(4-morpholinyl)-8-phenyl-4H-1-benzopyran-4-one inhibits the reaction [Nicotine results in increased phosphorylation of and results in increased activity of AKT1 protein] (PMID 12511591)
- CDK1 affects the reaction [Nicotine results in increased phosphorylation of AKT1 protein] (PMID 35929799)
- CDK2 affects the reaction [Nicotine results in increased phosphorylation of AKT1 protein] (PMID 35929799)
- CHRNA7 affects the reaction [Nicotine results in increased phosphorylation of AKT1 protein] (PMID 35929799)
- CSNK2A1 affects the reaction [Nicotine results in increased phosphorylation of AKT1 protein] (PMID 35929799)
- Curcumin inhibits the reaction [Nicotine results in increased expression of AKT1 protein modified form] (PMID 20727180)
- CYP1A1 protein affects the reaction [Nicotine results in increased phosphorylation of AKT1 protein] (PMID 34171359)
- Dihydro-beta-Erythroidine inhibits the reaction [Nicotine results in increased phosphorylation of and results in increased activity of AKT1 protein] (PMID 12511591)
- Nicotine affects the reaction [Camptothecin affects the phosphorylation of AKT1 protein] (PMID 24095863)
- Nicotine affects the reaction [Fluorouracil affects the phosphorylation of AKT1 protein] (PMID 24095863)
- Nicotine results in increased phosphorylation of and results in increased activity of AKT1 protein (PMID 12511591)
- [Nicotine results in increased phosphorylation of and results in increased activity of AKT1 protein] which results in increased phosphorylation of EIF4EBP1 protein (PMID 12511591)
- [Nicotine results in increased phosphorylation of and results in increased activity of AKT1 protein] which results in increased phosphorylation of FOXO1 protein (PMID 12511591)
- [Nicotine results in increased phosphorylation of and results in increased activity of AKT1 protein] which results in increased phosphorylation of GSK3A protein (PMID 12511591)
- [Nicotine results in increased phosphorylation of and results in increased activity of AKT1 protein] which results in increased phosphorylation of GSK3B protein (PMID 12511591)
- AG 1879 inhibits the reaction [Nicotine results in increased expression of ALOX5 protein] (PMID 14569062)
- MK-886 inhibits the reaction [Nicotine results in increased expression of ALOX5 protein] (PMID 20061081)
- [RTKI cpd co-treated with AG 1879] inhibits the reaction [Nicotine results in increased expression of ALOX5 protein] (PMID 14569062)
- RTKI cpd inhibits the reaction [Nicotine results in increased expression of ALOX5 protein] (PMID 14569062)
- U 0126 inhibits the reaction [Nicotine results in increased expression of ALOX5 mRNA] (PMID 20061081)
- Bungarotoxins inhibits the reaction [Nicotine inhibits the reaction [Copper results in increased expression of APP protein]] (PMID 16627626)
- Mecamylamine inhibits the reaction [Nicotine inhibits the reaction [Copper results in increased expression of APP protein]] (PMID 16627626)
- Nicotine inhibits the reaction [Copper promotes the reaction [APP protein binds to APP protein]] (PMID 16627626)
- Nicotine inhibits the reaction [Copper results in increased expression of APP mRNA] (PMID 16627626)
- Nicotine inhibits the reaction [Copper results in increased expression of APP protein] (PMID 16627626)
- [Nicotine results in increased metabolism of APP protein] which results in increased secretion of APP protein modified form (PMID 29618714)
- Tubocurarine inhibits the reaction [Nicotine results in increased metabolism of APP protein] (PMID 29618714)
- Tubocurarine inhibits the reaction [[Nicotine results in increased metabolism of APP protein] which results in increased secretion of APP protein modified form] (PMID 29618714)
- [Nicotine co-treated with Propylene Glycol co-treated with Glycerol co-treated with Flavoring Agents] results in increased expression of ARHGEF26 mRNA (PMID 28065790)
- [Nicotine co-treated with Propylene Glycol co-treated with Glycerol co-treated with Flavoring Agents] results in increased expression of ARL15 mRNA (PMID 28065790)
- ARRB1 protein affects the reaction [Nicotine promotes the reaction [RB1 protein binds to RAF1 protein]] (PMID 16862215)
- ARRB1 protein affects the reaction [Nicotine results in increased phosphorylation of and results in increased activity of SRC protein] (PMID 16862215)
- Nicotine inhibits the reaction [aflatoxin G1 results in increased expression of ATM protein modified form] (PMID 23907605)
- Nicotine inhibits the reaction [aflatoxin G1 results in increased expression of ATR protein modified form] (PMID 23907605)
- [Nicotine co-treated with nuciferine] results in increased expression of AXIN1 protein (PMID 25698245)
- 3-methyladenine inhibits the reaction [Nicotine results in increased expression of BAX protein] (PMID 33010382)
- MK-886 inhibits the reaction [Nicotine results in decreased expression of BAX protein] (PMID 20061081)
- [Nicotine co-treated with 4-(N-methyl-N-nitrosamino)-1-(3-pyridyl)-1-butanone] results in decreased expression of BAX protein (PMID 30259641)
- Nicotine inhibits the reaction [[Cisplatin co-treated with Etoposide] affects the localization of BAX protein] (PMID 18676776)
- nuciferine inhibits the reaction [Nicotine results in decreased expression of BAX protein] (PMID 25698245)
- PRKCZ protein affects the reaction [Nicotine results in increased phosphorylation of BAX protein] (PMID 17525161)
- 3-methyladenine inhibits the reaction [Nicotine results in decreased expression of BCL2 protein] (PMID 33010382)
- Curcumin inhibits the reaction [Nicotine results in increased expression of BCL2 protein] (PMID 20727180)
- edelfosine inhibits the reaction [Nicotine results in increased phosphorylation of BCL2 protein] (PMID 12421819)
- EIF4E protein affects the reaction [Nicotine results in increased expression of BCL2 protein] (PMID 30836163)
- MK-886 inhibits the reaction [Nicotine results in increased expression of BCL2 protein] (PMID 20061081)
- Nicotine inhibits the reaction [Aflatoxin B1 results in decreased expression of BCL2 protein] (PMID 22743290)
- nuciferine inhibits the reaction [Nicotine results in increased expression of BCL2 protein] (PMID 25698245)
- BDNF gene polymorphism affects the susceptibility to Nicotine (PMID 17186223)
- methyllycaconitine inhibits the reaction [Nicotine results in increased secretion of BDNF protein] (PMID 16790237)
- dorsomorphin inhibits the reaction [Nicotine promotes the reaction [Dextran Sulfate results in increased expression of BECN1 protein]] (PMID 31926917)
- Nicotine promotes the reaction [Dextran Sulfate results in increased expression of BECN1 protein] (PMID 31926917)
- Tubocurarine inhibits the reaction [Nicotine results in increased expression of BGLAP] (PMID 19436947)
- Curcumin inhibits the reaction [Nicotine results in increased expression of BIRC2 protein] (PMID 20727180)
- Curcumin inhibits the reaction [Nicotine results in increased expression of BIRC5 protein] (PMID 20727180)
- Hexamethonium affects the reaction [Nicotine results in increased expression of BIRC5 protein] (PMID 16601104)
- Nicotine inhibits the reaction [RB1 protein binds to BIRC5 promoter] (PMID 16601104)
- Nicotine promotes the reaction [E2F1 protein binds to BIRC5 promoter] (PMID 16601104)
- SNAI1 mutant form inhibits the reaction [Nicotine results in increased expression of BMI1 mRNA] (PMID 23219715)
- Nicotine inhibits the reaction [aflatoxin G1 results in increased expression of BRCA1 protein modified form] (PMID 23907605)
- [nickel chloride co-treated with Nicotine] results in increased expression of BST2 mRNA (PMID 37951547)
- alpha-cobratoxin inhibits the reaction [Nicotine results in increased expression of C7 mRNA] (PMID 16949557)
- Mecamylamine inhibits the reaction [Nicotine results in increased expression of C7 mRNA] (PMID 16949557)
- Tubocurarine inhibits the reaction [Nicotine results in increased expression of C7 mRNA] (PMID 16949557)
- CHRNA5 protein affects the reaction [Nicotine results in increased expression of and results in increased cleavage of CASP1 protein] (PMID 35131329)
- Nicotine affects the reaction [Staurosporine affects the localization of CASP1 protein] (PMID 16927020)
- Nicotine inhibits the reaction [Staurosporine results in increased activity of CASP1 protein] (PMID 16927020)
- Nicotine results in increased expression of and results in increased cleavage of CASP1 protein (PMID 35131329)
- geldanamycin inhibits the reaction [Nicotine results in increased activity of CASP3 protein] (PMID 12115584)
- MK-886 inhibits the reaction [Nicotine results in decreased expression of CASP3 protein] (PMID 20061081)
- Nicotine inhibits the reaction [Aflatoxin B1 results in increased cleavage of CASP3 protein] (PMID 22743290)
- Nicotine inhibits the reaction [aflatoxin G1 results in increased expression of CASP3 protein modified form] (PMID 23907605)
- Nicotine inhibits the reaction [Cisplatin results in increased activity of CASP3 protein] (PMID 20106947)
- Nicotine inhibits the reaction [Paclitaxel results in increased activity of CASP3 protein] (PMID 20106947)
- Nicotine inhibits the reaction [[Cisplatin co-treated with Etoposide] results in increased activity of CASP9 protein] (PMID 18676776)
- 3-(4-methylphenylsulfonyl)-2-propenenitrile inhibits the reaction [Nicotine results in increased expression of CCND1 protein] (PMID 18448488)
- alpha-cyano-(3,4-dihydroxy)-N-benzylcinnamide inhibits the reaction [Nicotine results in increased expression of CCND1 protein] (PMID 20106947)
- Curcumin inhibits the reaction [Nicotine results in increased expression of CCND1 protein] (PMID 20727180)
- EIF4E protein affects the reaction [Nicotine results in increased expression of CCND1 protein] (PMID 30836163)
- MK-886 inhibits the reaction [Nicotine results in increased expression of CCND1 mRNA] (PMID 20061081)
- MK-886 inhibits the reaction [Nicotine results in increased expression of CCND1 protein] (PMID 20061081)
- Nicotine promotes the reaction [CDK4 protein binds to CCND1 protein] (PMID 18805435)
- Nicotine promotes the reaction [CDK6 protein binds to CCND1 protein] (PMID 18805435)
- U 0126 inhibits the reaction [Nicotine results in increased expression of CCND1 protein] (PMID 18448488)
- MK-886 inhibits the reaction [Nicotine results in increased expression of CCNE1 protein] (PMID 20061081)
- Nicotine inhibits the reaction [E2F4 protein binds to CDC25A promoter] (PMID 16862215)
- Nicotine inhibits the reaction [E2F5 protein binds to CDC25A promoter] (PMID 16862215)
- Nicotine inhibits the reaction [RB1 protein binds to CDC25A promoter] (PMID 16862215)
- Nicotine inhibits the reaction [RBL1 protein binds to CDC25A promoter] (PMID 16862215)
- Nicotine inhibits the reaction [RBL2 protein binds to CDC25A promoter] (PMID 16862215)
- Nicotine promotes the reaction [E2F1 protein binds to CDC25A promoter] (PMID 16862215)
- Nicotine promotes the reaction [E2F2 protein binds to CDC25A promoter] (PMID 16862215)
- Nicotine promotes the reaction [E2F3 protein binds to CDC25A promoter] (PMID 16862215)
- Nicotine inhibits the reaction [E2F4 protein binds to CDC6 promoter] (PMID 16862215)
- Nicotine inhibits the reaction [E2F5 protein binds to CDC6 promoter] (PMID 16862215)
- Nicotine inhibits the reaction [RB1 protein binds to CDC6 promoter] (PMID 16862215)
- Nicotine inhibits the reaction [RBL1 protein binds to CDC6 promoter] (PMID 16862215)
- Nicotine inhibits the reaction [RBL2 protein binds to CDC6 promoter] (PMID 16862215)
- Nicotine promotes the reaction [E2F1 protein binds to CDC6 promoter] (PMID 16862215)
- Nicotine promotes the reaction [E2F2 protein binds to CDC6 promoter] (PMID 16862215)
- Nicotine promotes the reaction [E2F3 protein binds to CDC6 promoter] (PMID 16862215)
- MK-886 inhibits the reaction [Nicotine results in decreased expression of CDH1 mRNA] (PMID 20061081)
- U 0126 inhibits the reaction [Nicotine results in decreased expression of CDH1 mRNA] (PMID 20061081)
- CHRNA7 affects the reaction [Nicotine results in increased expression of CDK1 protein] (PMID 35929799)
- Bungarotoxins inhibits the reaction [Nicotine results in decreased expression of CDK4 protein] (PMID 15231866)
- Dihydro-beta-Erythroidine inhibits the reaction [Nicotine results in decreased expression of CDK4 protein] (PMID 15231866)
- Hexamethonium inhibits the reaction [Nicotine results in decreased expression of CDK4 protein] (PMID 15231866)
- Nicotine promotes the reaction [NFATC2 protein results in decreased expression of CDK4 protein] (PMID 15231866)
- Tubocurarine inhibits the reaction [Nicotine results in decreased expression of CDK4 protein] (PMID 15231866)
- 4-(5-(4-chlorophenyl)-3-(trifluoromethyl)-1H-pyrazol-1-yl)benzenesulfonamide inhibits the reaction [Nicotine results in decreased expression of CDKN1A protein] (PMID 18805435)
- Nicotine inhibits the reaction [Cisplatin results in increased expression of CDKN1A protein] (PMID 16601104)
- Nicotine inhibits the reaction [Gemcitabine results in increased expression of CDKN1A protein] (PMID 16601104)
- Nicotine inhibits the reaction [Paclitaxel results in increased expression of CDKN1A protein] (PMID 16601104)
- 4-(5-(4-chlorophenyl)-3-(trifluoromethyl)-1H-pyrazol-1-yl)benzenesulfonamide inhibits the reaction [Nicotine results in decreased expression of CDKN1B protein] (PMID 18805435)
- Nicotine results in increased expression of and results in increased stability of CDKN1B protein (PMID 15231866)
- [Nicotine co-treated with Propylene Glycol co-treated with Glycerol co-treated with Flavoring Agents] results in increased expression of CERS6 mRNA (PMID 28065790)
- Nicotine inhibits the reaction [aflatoxin G1 results in increased expression of CHEK2 protein modified form] (PMID 23907605)
- CHRNA2 gene mutant form affects the susceptibility to Nicotine (PMID 19383498)
- Nicotine results in increased activity of [CHRNB4 protein binds to CHRNA2 protein] (PMID 9454827)
- CHRNA3 protein affects the reaction [Nicotine results in increased expression of CHRNA5 mRNA] (PMID 18450646)
- CHRNA3 protein affects the reaction [Nicotine results in increased expression of CHRNA5 protein] (PMID 18450646)
- CHRNA3 protein affects the reaction [Nicotine results in increased expression of CHRNA7 mRNA] (PMID 18450646)
- CHRNA3 protein affects the reaction [Nicotine results in increased expression of CHRNA7 protein] (PMID 18450646)
- Nicotine results in increased activity of [CHRNA3 protein binds to CHRNB4 protein] (PMID 34628512)
- Nicotine results in increased activity of [CHRNB4 protein binds to CHRNA3 protein] (PMID 9454827)
- [CHRNA4 protein binds to CHRNB2 protein] which results in increased susceptibility to Nicotine (PMID 20943775)
- [Lobeline binds to and results in decreased activity of [CHRNA4 protein binds to CHRNB2 protein]] inhibits the reaction [Nicotine results in increased phosphorylation of MAPK1 protein] (PMID 18448488)
- [Lobeline binds to and results in decreased activity of [CHRNA4 protein binds to CHRNB2 protein]] inhibits the reaction [Nicotine results in increased phosphorylation of MAPK3 protein] (PMID 18448488)
- [Lobeline binds to and results in decreased activity of [CHRNA4 protein binds to CHRNB2 protein]] inhibits the reaction [Nicotine results in increased phosphorylation of STAT3 protein] (PMID 18448488)
- Nicotine binds to [CHRNA4 protein binds to CHRNB2 protein] (PMID 9336329)
- Nicotine inhibits the reaction [cytisine binds to [CHRNA4 protein binds to CHRNB2 protein]] (PMID 9336329)
- Nicotine inhibits the reaction [epibatidine binds to [CHRNA4 protein binds to CHRNB2 protein]] (PMID 14645658)
- Nicotine results in increased activity of [CHRNA4 protein binds to CHRNB2 protein] (PMID 14645658, 34628512)
- Nicotine results in increased activity of [CHRNB4 protein binds to CHRNA4 protein] (PMID 9454827)
- Rosiglitazone inhibits the reaction [Nicotine results in increased expression of CHRNA4 protein] (PMID 19139119)
- 1,2-bis(2-aminophenoxy)ethane N,N,N',N'-tetraacetic acid acetoxymethyl ester inhibits the reaction [Nicotine results in increased expression of CHRNA5 mRNA] (PMID 18450646)
- 1,2-bis(2-aminophenoxy)ethane N,N,N',N'-tetraacetic acid acetoxymethyl ester inhibits the reaction [Nicotine results in increased expression of CHRNA5 protein] (PMID 18450646)
- 4-(4-fluorophenyl)-2-(4-hydroxyphenyl)-5-(4-pyridyl)imidazole inhibits the reaction [Nicotine results in increased expression of CHRNA5 mRNA] (PMID 18450646)
- 4-(4-fluorophenyl)-2-(4-hydroxyphenyl)-5-(4-pyridyl)imidazole inhibits the reaction [Nicotine results in increased expression of CHRNA5 protein] (PMID 18450646)
- 5-iodo-3-((3,5-dibromo-4-hydroxyphenyl)methylene)-2-indolinone inhibits the reaction [Nicotine results in increased expression of CHRNA5 mRNA] (PMID 18450646)
